MNXR146679: UDP-N-acetylglucosamine pyrophosphorylase

Reaction: UDP-N-acetyl-alpha-D-galactosamine + diphosphate = UTP + H(+) + N-acetyl-D-mannosamine 1-phosphate
Mass and charge balanced.

The same reaction in each source database:
- ModelSEED rxn09486 (UDP-N-acetylglucosamine pyrophosphorylase; QRI1): UTP + N-Acetyl-D-glucosamine1-phosphate = PPi + UDP-N-acetyl-D-galactosamine
